OptFlux repository model iCAC490: Fatty acid biosynthesis
Organism: Clostridium acetobutylicum ATCC 824
6 reactions and 5 genes.

1. acetyl-CoA:[acyl-carrier-protein] S-acetyltransferase, EC 2.3.1.38, 2.3.1.41, 2.3.1.85, 2.3.1.86
   Acetyl-CoA + Acyl-carrier protein ⇌ CoA + Acetyl-[acyl-carrier protein]  (cytoplasm)
   Genes: CAC0814|CAC2008|CAC3573|CAC3578|CAP0088

2. NaN
   7 NADH + 7 NADPH + 14 H+ + 7 Malonyl-[acyl-carrier protein] + Acetyl-[acyl-carrier protein] ⇌ 7 NAD+ + 7 NADP+ + 7 CO2 + 7 Acyl-carrier protein + Hexadecanoyl-[acp]  (cytoplasm)
   Genes: Unassigned

3. Malonyl-CoA:[acyl-carrier-protein] S-malonyltransferase, EC 2.3.1.39, 2.3.1.85, 2.3.1.86
   Malonyl-CoA + Acyl-carrier protein → CoA + Malonyl-[acyl-carrier protein]  (cytoplasm)
   Genes: CAC3575

4. Oleoyl-[acyl-carrier protein] hydrolase, EC 2.3.1.85, 3.1.2.14
   H2O + Hexadecanoyl-[acp] ⇌ 0.99 H+ + Acyl-carrier protein + Hexadecanoic acid  (cytoplasm)
   Genes: Unassigned

5. biotin-carboxyl-carrier-protein:carbon-dioxide ligase (ADP-forming), EC 6.3.4.14
   ATP + HCO3- + Holo-[carboxylase] ⇌ ADP + Orthophosphate + Carboxybiotin-carboxyl-carrier protein  (cytoplasm)
   Genes: CAC3570

6. Acetyl-CoA:carbon-dioxide ligase (ADP-forming), EC 6.4.1.2
   Acetyl-CoA + Carboxybiotin-carboxyl-carrier protein → Malonyl-CoA + Holo-[carboxylase]  (cytoplasm)
   Genes: CAC3568|CAC3569|CAC3570